Soluble calcium-activated nucleotidase 1 (gene CANT1, UniProt Q8WVQ1, HMDBP00085, locus 17q25.3); also called Apyrase homolog, Putative MAPK-activating protein PM09, Putative NF-kappa-B-activating protein 107, SCAN-1

Organism: Homo sapiens
EC: 3.6.1.6
Location: Endoplasmic reticulum membrane; Single-pass type II membrane protein; Single-pass type II membrane protein; Golgi apparatus; Golgi stack membrane
General function: Involved in calcium ion binding
Specific function: Calcium-dependent nucleotidase with a preference for UDP. The order of activity with different substrates is UDP > GDP > UTP > GTP. Has very low activity towards ADP and even lower activity towards ATP. Does not hydrolyze AMP and GMP. Involved in proteoglycan synthesis.
Domains: Apyrase (PF06079)

Reactions
A nucleoside diphosphate + Water = a nucleotide + Phosphate (experimental data)
reaction R00155 (experimental data)
reaction R00328 (experimental data)
reaction R00961 (experimental data)

Associated metabolites
Phosphoribosyl formamidocarboxamide; IDP; Inosine triphosphate; Adenosine triphosphate; ADP; Adenosine monophosphate; Guanosine monophosphate; Guanosine diphosphate; Guanosine triphosphate; Uridine triphosphate; Uridine 5'-diphosphate; Uridine 5'-monophosphate; Cytidine triphosphate; CDP; Cytidine monophosphate; Thymidine 5'-triphosphate; dTDP; 5-Thymidylic acid; Calcium; Inosinic acid; Phosphate; Water

Pathways
Beta Ureidopropionase Deficiency (SMP00172); Congenital disorder of glycosylation CDG-IId (SMP00579); Dihydropyrimidinase Deficiency (SMP00178); GLUT-1 deficiency syndrome (SMP00580); Lactose Synthesis (SMP00444); MNGIE (Mitochondrial Neurogastrointestinal Encephalopathy) (SMP00202); Purine metabolism (map00230); Pyrimidine metabolism (map00240); Pyrimidine metabolism (map00240); UMP Synthase Deficiency (Orotic Aciduria) (SMP00219)

Gene Ontology
Biological process: positive regulation of I-kappaB kinase/NF-kappaB cascade; proteoglycan biosynthetic process
Cellular component: Golgi cisterna membrane; integral to membrane; endoplasmic reticulum membrane
Function: calcium ion binding; hydrolase activity, acting on acid anhydrides; hydrolase activity, acting on acid anhydrides, in phosphorus-containing anhydrides; pyrophosphatase activity; hydrolase activity; catalytic activity; binding; ion binding; metal ion binding; cation binding
Molecular function: uridine-diphosphatase activity; signal transducer activity; calcium ion binding

References
PMID 14702039, PMID 15489334, PMID 12234496, PMID 12761501, PMID 12167635, PMID 15248776, PMID 15006348, PMID 19853239